Tricarboxylic acid cycle in Pseudomonas entomophila (strain DSM 28517 / CCUG 61470 / CECT 7985 / L48)

Class: Carbohydrate metabolism

Sub-pathway: succinate from succinyl-CoA (ligase route)
Step 1 of 1: Succinate--CoA ligase [ADP-forming] subunit beta, gene sucC (PSEEN3636), UniProt Q1I7L3, EC 6.2.1.5
  succinyl-CoA + ADP + phosphate => succinate + ATP + CoA [RHEA:17661]
  succinyl-CoA + GDP + phosphate => GTP + succinate + CoA [RHEA:22120]
  Cofactors: Mg(2+)
  Function: Succinyl-CoA synthetase functions in the citric acid cycle (TCA), coupling the hydrolysis of succinyl-CoA to the synthesis of either ATP or GTP and thus represents the only step of substrate-level phosphorylation in the TCA. The beta subunit provides nucleotide specificity of the enzyme and binds the substrate succinate, while the binding sites for coenzyme A and phosphate are found in the alpha subunit.
  Evidence for the pathway: by sequence model
